Curated chemical-gene interactions, Comparative Toxicogenomics Database
Organism: Mus musculus

Interactions in context:
- Cholesterol inhibits the reaction [the compound results in increased expression of AGT protein] (PMID 19028402)
- Cholesterol inhibits the reaction [the compound results in increased expression of AGTR1 mRNA] (PMID 19028402)
- Cholesterol inhibits the reaction [the compound results in increased expression of AKT1 protein] (PMID 19028402)
- the compound inhibits the reaction [Acetaminophen results in increased expression of ALB protein] (PMID 31967706)
- the compound inhibits the reaction [Acetaminophen results in increased expression of BAX protein] (PMID 31967706)
- the compound inhibits the reaction [Acetaminophen results in decreased expression of BCL2 protein] (PMID 31967706)
- the compound inhibits the reaction [Acetaminophen results in increased expression of CASP3 protein] (PMID 31967706)
- Cholesterol inhibits the reaction [the compound results in increased expression of CCL2 mRNA] (PMID 19028402)
- Cholesterol inhibits the reaction [the compound results in increased expression of CCL2 protein] (PMID 19028402)
- the compound inhibits the reaction [KRAS protein mutant form results in increased expression of CDKN2A protein] (PMID 33380422)
- the compound inhibits the reaction [Acetaminophen results in increased expression of CYP2E1 protein] (PMID 31967706)
- the compound inhibits the reaction [Acetaminophen results in increased expression of GPT protein] (PMID 31967706)
- Cholesterol inhibits the reaction [the compound results in increased expression of IL6 mRNA] (PMID 19028402)
- Cholesterol inhibits the reaction [the compound results in increased expression of IL6 protein] (PMID 19028402)
- Cholesterol inhibits the reaction [the compound results in increased expression of NCF1 mRNA] (PMID 19028402)
- Cholesterol inhibits the reaction [the compound results in increased expression of NCF1 protein] (PMID 19028402)
- Cholesterol inhibits the reaction [the compound results in increased expression of NFKB1 protein] (PMID 19028402)
- Cholesterol inhibits the reaction [the compound results in increased phosphorylation of NFKBIB protein] (PMID 19028402)
- Cholesterol inhibits the reaction [the compound results in increased expression of RAC1 mRNA] (PMID 19028402)
- Cholesterol inhibits the reaction [the compound results in increased expression of RELA protein] (PMID 19028402)
- Cholesterol inhibits the reaction [the compound results in increased expression of TNF mRNA] (PMID 19028402)
- Cholesterol inhibits the reaction [the compound results in increased expression of TNF protein] (PMID 19028402)
- the compound inhibits the reaction [Acetaminophen results in increased expression of TNF protein] (PMID 31967706)
- Cholesterol inhibits the reaction [the compound results in increased expression of VCAM1 mRNA] (PMID 19028402)
- Cholesterol inhibits the reaction [the compound results in increased expression of VCAM1 protein] (PMID 19028402)

Effects on cell and tissue processes:
- the compound inhibits the reaction [Acetaminophen results in increased apoptotic process], in Liver (PMID 31967706)
- the compound inhibits the reaction [[Acetaminophen affects glutathione biosynthetic process] which results in decreased abundance of Glutathione], in Liver (PMID 31967706)
- the compound inhibits the reaction [Acetaminophen results in increased inflammatory response], in Liver (PMID 31967706)
- the compound inhibits the reaction [[Acetaminophen affects lipid catabolic process] which results in increased abundance of Malondialdehyde], in Liver (PMID 31967706)
- the compound inhibits the reaction [Acetaminophen results in increased necrotic cell death], in Liver (PMID 31967706)
- the compound inhibits the reaction [[Acetaminophen affects nitric oxide metabolic process] which results in increased abundance of Nitric Oxide], in Liver (PMID 31967706)
- the compound inhibits the reaction [Acetaminophen results in decreased superoxide dismutase activity], in Liver (PMID 31967706)

Compound: Irbesartan (MeSH D000077405)
